Role of TAF7 in linking transcription and translation
The nuclear transcription factor, TAF7, is a cytoplasmic regulator of protein synthesis. Dan Cheng, et al. Sci Adv. 2021 Dec;7(50):eabi5751. PMC8664259, F7

In the nucleus, TAF7 acts as a checkpoint regulator of transcription through its regulation of the enzymatic activities of TAF1/TFIID, TFIIH/CDK7, BRD4, and P-TEFb/CDK9. TAF7 can also function as an RNA chaperone, binding RNA transcripts, and transporting them into the cytoplasm through an XPO1-dependent pathway. In the cytoplasm, TAF7 delivers its RNA cargo to polysomes to promote protein translation. Subsequent release of RNA from TAF7 reveals its NLS enabling the import of cytoplasmic TAF7 back to the nucleus.

Text mining of the figure suggests these Homo sapiens genes: CTD, BRD4, TAF7, TAF1, NES, TEF
Text mining of the figure suggests these Mus musculus genes: Brd4, Taf7, Taf1, Nes, Tef, te
